Interaction of α-diketones with arginine residues
Key event 1584, AOP-Wiki

Level of organisation: Molecular
Downstream events: Proteasomal dysfunction

Part of:
- α-diketone-induced bronchiolitis obliterans (AOP 280, as molecular initiating event)

How it works:
The electrophilic α-diketones interact with proteins via direct covalent binding to cellular nucleophiles. The interaction occurs predominantly with the arginine residues of proteins.

How it is measured or detected:
The binding of α-diketones with proteins can be measured by LC-MS and 1H- and 13C NMR analysis (Anders 2017, Mathews et al. 2010, Saraiva et al. 2016)

References:
Anders, M. W. (2017). Diacetyl and related flavorant α-Diketones: Biotransformation, cellular interactions, and respiratory-tract toxicity. Toxicology, 388, 21–29. https://doi.org/10.1016/j.tox.2017.02.002
Mathews, J. M., Watson, S. L., Snyder, R. W., Burgess, J. P., & Morgan, D. L. (2010). Reaction of the butter flavorant diacetyl (2,3-Butanedione) with N-??-acetylarginine: A model for epitope formation with pulmonary proteins in the etiology of obliterative bronchiolitis. Journal of Agricultural and Food Chemistry, 58(24), 12761–12768. https://doi.org/10.1021/jf103251w
More, S. S., Raza, A., & Vince, R. (2012). The butter flavorant, diacetyl, forms a covalent adduct with 2-deoxyguanosine, uncoils DNA, and leads to cell death. Journal of Agricultural and Food Chemistry, 60(12), 3311–3317. https://doi.org/10.1021/jf300180e
Saraiva, M. A., Borges, C. M., & Helena Flor??ncio, M. (2016). Mass spectrometric studies of the reaction of a blocked arginine with diketonic ??-dicarbonyls. Amino Acids, 48(3), 873–885. https://doi.org/10.1007/s00726-015-2135-6